R-3-hydroxy-cis-vaccenoyl-ACPs (cpd28024) in ModelSEED biochemistry

formula C29H54N2O9PRS, charge -2; SMILES *[NH2+][C@@H](COP(=O)([O-])OCC(C)(C)[C@@H](O)C(=O)NCCC(=O)NCCSC(=O)C[C@H](O)CCCCCCC/C=C\CCCCCC)C(*)=O

Synonyms: (R)-3-hydroxy-cis-vacc-11-enoyl-[acp]; a (3R)-3-hydroxy-cis-vaccenoyl-[acp]; a (3R)-3-hydroxy-cis-vaccenoyl-[acyl-carrier protein]; a (3R,11Z)-3-hydroxyoctadec-11-enoyl-[acp]; a (R)-3-hydroxy-cis-vacc-11-enoyl-[acyl-carrier protein]; a (R)-3-hydroxy-cis-vaccenoyl-[acp]

MetaCyc R-3-hydroxy-cis-vaccenoyl-ACPs; BiGG 3hcvac11eACP

Consumed in:
- NADP + R-3-hydroxy-cis-vaccenoyl-ACPs <=> NADPH + H+ + 3-oxo-cis-vaccenoyl-ACPs (rxn25661, EC 1.1.1.100)
- R-3-hydroxy-cis-vaccenoyl-ACPs <=> H2O + a cis-vaccen-2-enoyl-[acp] (rxn25662, EC 4.2.1.61)